Causal activity model. Organism: Homo sapiens.

1. receptor ligand activity, enabled by CD80 [direct assay: PMID 24845157]
   input: CD28 [PMID 30918073]
   occurs in: plasma membrane (part of professional antigen presenting cell) [PMID 11279502]
   part of: T cell activation [PMID 23918985]
   directly positively regulates (+) step 3 (CD28 transmembrane signaling receptor activity) [direct assay: PMID 24845157]
2. receptor ligand activity, enabled by CD86 [direct assay: PMID 24845157]
   input: CD28 [PMID 30918073]
   occurs in: plasma membrane (part of professional antigen presenting cell) [PMID 10606960]
   part of: T cell activation [PMID 7527824]
   directly positively regulates (+) step 3 (CD28 transmembrane signaling receptor activity) [direct assay: PMID 24845157]
3. transmembrane signaling receptor activity, enabled by CD28 [author statement supported by traceable reference: PMID 9784967]
   input: PIK3C3 [PMID 7509360]; GRB2 [PMID 7568038]
   occurs in: plasma membrane (part of T cell) [PMID 9784967]
   part of: T cell activation [PMID 23918985]
   directly positively regulates (+) step 4 (GRB2 protein-macromolecule adaptor activity) [author statement supported by traceable reference: PMID 9784967]
4. protein-macromolecule adaptor activity, enabled by GRB2 [direct assay: PMID 7539782]
   input: VAV1 [PMID 18295596]; SOS1 [PMID 7737275]
   occurs in: cytoplasm (part of T cell) [PMID 21179510]
   part of: T cell activation [PMID 7568038]
   directly positively regulates (+) step 6 (VAV1 guanyl-nucleotide exchange factor activity) [direct assay: PMID 7539782]; step 5 (SOS1 guanyl-nucleotide exchange factor activity) [direct assay: PMID 7539782]
5. guanyl-nucleotide exchange factor activity, enabled by SOS1 [direct assay: PMID 1371879]
   occurs in: cytoplasm (part of T cell) [PMID 17515907]
   part of: T cell activation [PMID 7737275]
6. guanyl-nucleotide exchange factor activity, enabled by VAV1 [direct assay: PMID 8990121]
   occurs in: cytoplasm [PMID 1311423]
   part of: T cell costimulation [PMID 8484124]

Gene products: CD28, CD80, CD86, GRB2, PIK3C3, SOS1, VAV1

Model: CD28/GRB2 axis leading to RAS activation (Human)